RBM4: innate immunity interactions
Curated in InnateDB. Organism: Homo sapiens.

RBM4 interacts with EIF2C2 (physical association; EIF2C2 dna). coimmunoprecipitation, monocyte, peripheral blood, PMID 21562054
RBM4 interacts with TNF (physical association; TNF dna). coimmunoprecipitation, monocyte, peripheral blood, PMID 21562054
SUZ12 interacts with RBM4 (physical association). anti bait coimmunoprecipitation, epithelial cell, prostate gland, PMID 24457600; affinity chromatography technology, PMID 24457600